Automatic matches of the figure's words to Homo sapiens gene names (unchecked): MYD88, IRAK4, TRAF6, HOTAIR, IK, RELA, RELB

Caption: Effect of exosomes on macrophage differentiation. Toll-like receptor recruitment MyD88 mediates the activation of TNF receptor-associated factor-6 (TRAF6). TRAF6 promotes AP-1 signaling or NF-κB activity via the IκB kinase (IKK) complex. The IKK complex mediates the phosphorylation and subsequent degradation of IκBα, while the IKKα dimer mediates the phosphorylation and degradation of p100, both of which can produce active NF-κB. Exosomes containing oxidized phospholipids activate Toll-like receptors and promote the production of active NF-κB. Inflammatory cytokines in exosomes bind to cytokine receptors, triggering the classical NF-κB pathway, activating TAK1, and inducing NF-κB activity. Exosomes containing miR-106b or lncRNA Hotair and those that are mesenchymal stem cell (MSC) derived promote IκBα phosphorylation. Exosomes containing miR-223 inhibit the phosphorylation of p100 by IKKα.
Paper: Exosome: Function and Application in Inflammatory Bone Diseases. Yingkun Hu, et al. Oxid Med Cell Longev. 2021;2021:6324912. PMC8423581, F2
Pathway figure: Exosome: Function and Application in Inflammatory Bone Diseases
